Calmodulin-lysine N-methyltransferase (gene CAMKMT, UniProt Q7Z624, HMDBP11647, locus 2p21); also called CLNMT, CaM KMT

Organism: Homo sapiens
EC: 2.1.1.60
Specific function: Catalyzes the trimethylation of 'Lys-116' in calmodulin.
Domains: Methyltransf_16 (PF10294)

Reactions:
S-Adenosylmethionine + calmodulin L-lysine = S-Adenosylhomocysteine + calmodulin N(6)-methyl-L-lysine (experimental data)

Associated metabolites:
S-Adenosylmethionine; S-Adenosylhomocysteine

Gene Ontology:
Cellular component: cytoplasm
Molecular function: calmodulin-lysine N-methyltransferase activity